Reaction: FMNH2 (MNXM1107623) + 2-hydroxyethane-1-sulfonate (MNXM1630) + O2 (MNXM735438) = FMN (MNXM1364148) + 2 H(+) (MNXM1) + sulfite (MNXM726339) + glycolaldehyde (MNXM734590) + H2O (WATER)
Mass and charge balanced.
Compounds:
- FMNH2 (MNXM1107623; chebi:57618), C17H21N4O9P, charge -2, SMILES CC1=C(C)C=C2C(=C1)NC1=C(NC(=O)NC1=O)N2C[C@H](O)[C@H](O)[C@H](O)COP(=O)([O-])[O-]
- 2-hydroxyethane-1-sulfonate (MNXM1630; chebi:61904), C2H5O4S, charge -1, SMILES O=S(=O)([O-])CCO
- O2 (MNXM735438; chebi:15379), O2, charge 0, SMILES O=O
- FMN (MNXM1364148; chebi:58210), C17H18N4O9P, charge -3, SMILES CC1=C(C)C=C2C(=C1)N=C1C(=O)[N-]C(=O)N=C1N2C[C@H](O)[C@H](O)[C@H](O)COP(=O)([O-])[O-]
- H(+) (MNXM1; mnx:PROTON), H, charge 1, SMILES [H+]
- sulfite (MNXM726339; chebi:17359), O3S, charge -2, SMILES O=S([O-])[O-]
- glycolaldehyde (MNXM734590; chebi:17071), C2H4O2, charge 0, SMILES O=CCO
- H2O (WATER; mnx:WATER), H2O, charge 0, SMILES [H]O[H]

The same reaction in each source database:
- MetaCyc: isethionate + FMNH2 + dioxygen => glycolaldehyde + sulfite + H2O + FMN + 2 H+
- Rhea: 2-hydroxyethane-1-sulfonate + FMNH2 + O2 = glycolaldehyde + FMN + sulfite + H2O + 2 H(+)

Names: alkanesulfonate monooxygenase
EC numbers: 1.14.14.5 (alkanesulfonate monooxygenase)
Source identifiers: MetaCyc RXN-13418, Rhea 29715
MetaNetX MNXR198774
